RHEA:54496: ent-atiserene synthase

Enzyme classification: EC 4.2.3.185, ent-atiserene synthase
Equation: ent-copalyl diphosphate = ent-atiserene + diphosphate
Left side:
- ent-copalyl diphosphate [5β,9α,10α-labda-8(20),13-dien-15-yl diphosphate(3−)]: CHEBI:58553; formula C20H33O7P2, charge -3; SMILES C=C1CC[C@@H]2C(C)(C)CCC[C@@]2(C)[C@@H]1CC/C(C)=C/COP(=O)([O-])OP(=O)([O-])[O-]
Right side:
- ent-atiserene: CHEBI:138219; formula C20H32, charge 0; SMILES C=C1C[C@]23CC[C@H]1C[C@H]2[C@]1(C)CCCC(C)(C)[C@H]1CC3
- diphosphate [diphosphate(3−)]: CHEBI:33019; formula HO7P2, charge -3; SMILES O=P([O-])([O-])OP(=O)([O-])O
Reaction SMILES (left to right): [H][C@]12CCC(=C)[C@@H](CC/C(C)=C/COP(=O)([O-])OP(=O)([O-])[O-])[C@]1(C)CCCC2(C)C>>[H][C@@]12C[C@@H]3CC[C@@]1(CC[C@]1([H])C(C)(C)CCC[C@@]21C)CC3=C.O=P([O-])([O-])OP(=O)([O-])O
Status: approved, chemically balanced.
Cross-references: MetaCyc RXN-18890; KEGG R11850

Enzymes curated in Swiss-Prot (3 proteins, 3 organisms):
- Isodon rubescens (Rabdosia rubescens): KSL4, Ent-atiserene synthase KSL4, chloroplastic (A0A1Z3GBK8; physiological direction left-to-right; experimental; PMID:28381502)
- Ricinus communis (Castor bean): KSL4, Ent-beyerene synthase KSL4, chloroplastic (B9SIM3; physiological direction left-to-right; experimental; PMID:24810014)
- Isodon japonicus (Scutellaria japonica): KSL1, Ent-atiserene synthase KSL1, chloroplastic (A0A5P8DI06; physiological direction left-to-right; by similarity)

Literature: PMID:28381502
